Relations between molecules in a Homo sapiens pathway from PathBank.
These relations were computed from reaction records, so a cited paper may support only one of the underlying steps.

ABAT catalyses a step that precedes the step catalysed by ALDH4A1 [PMID 454616, 2088925, 7721088, 10407778, 15304357, 15663181]; EARS2 [PMID 2925663, 7721088, 7851425, 8155713, 8269919, 8786138 and 4 more]; GAD1 [PMID 7851425, 10673368, 11238307]; GCLC, GCLM [PMID 7851425, 9675072, 11238307, 16608839]; GLUD1, PPAT; GOT2 [PMID 754189, 1973834, 3346220, 4052435, 6930651, 7721088 and 9 more]; GPT2 [PMID 7851425, 11238307, 11863375]; GPT [PMID 1931970, 7851425, 11238307].
ALDH4A1 catalyses a step that precedes the step catalysed by ABAT [PMID 454616, 2088925, 3944130, 7721088, 8621661, 9700195 and 4 more]; CPS1, GLS2, GLUD1; GOT2 [PMID 454616, 500817, 754189, 1973834, 2088925, 3346220 and 15 more]; GPT2 [PMID 3944130, 8621661, 11863375, 22516612]; GPT [PMID 1931970, 3944130, 8621661, 22516612].
CAD catalyses a step that precedes the step catalysed by ABAT [PMID 19472]; GAD1 [PMID 19472, 1924293, 2565865, 4684686, 8088791, 8619816 and 4 more]; GCLC, GCLM [PMID 19472, 4684686, 7826375, 8619816, 9675072, 10515893 and 3 more]; GOT2, PPAT; GPT2 [PMID 19472, 6469715, 10347152, 11863375]; GPT [PMID 19472, 1931970, 4684686, 6469715, 8619816, 9119391 and 2 more].
GAD1 catalyses a step that precedes the step catalysed by ABAT [PMID 7851425, 10673368].
Each of GCLC, GCLM catalyses a step that precedes the step catalysed by GSS [PMID 447639, 7646467, 7826375, 8896573, 9675072, 10369661 and 1 more]; NAGK.
GFPT1 catalyses a step that precedes the step catalysed by ABAT [PMID 11842094]; GAD1 [PMID 1460020, 1924293, 8088791, 10198162, 10673368, 11842094 and 4 more]; GCLC, GCLM [PMID 1460020, 7826375, 9675072, 10198162, 10515893, 10733484 and 4 more]; GNPNAT1 [PMID 1460020, 10198162, 11842094, 18675810, 21310273]; GOT2, PPAT; GPT2 [PMID 1460020, 10198162, 11842094, 11863375]; GPT [PMID 1460020, 1931970, 9119391, 10198162, 11842094, 11863375 and 1 more].
GLS2 catalyses a step that precedes the step catalysed by ABAT [PMID 17267261]; ALDH4A1; CPS1 [PMID 3214421, 6249820, 10620514, 11015561]; GLUD1 [PMID 429360, 3214421, 10620514, 11015561, 11903050, 12054821]; GOT2 [PMID 3214421, 4052435, 10620514, 11015561, 26902786, 31422819]; GPT2 [PMID 11863375, 17267261]; GPT [PMID 1931970, 17267261].
GLUD1 catalyses a step that precedes the step catalysed by ABAT, ALDH4A1, CPS1, GPT, GPT2; GOT2 [PMID 429360, 4052435, 11903050, 12054821, 26902786, 31422819].
GMPS catalyses a step that precedes the step catalysed by ABAT [PMID 8089153]; GAD1 [PMID 1924293, 7706277, 8088791, 8089153, 10673368, 14691540 and 3 more]; GCLC, GCLM [PMID 7706277, 7826375, 8089153, 9675072, 10515893, 10733484 and 3 more]; GOT2, PPAT; GPT2 [PMID 8089153, 11863375]; GPT [PMID 1931970, 7706277, 8089153, 9119391, 11863375, 23816837].
GNPNAT1 catalyses a step that precedes the step catalysed by NAGK.
GOT2 catalyses a step that precedes the step catalysed by ABAT [PMID 754189, 1973834, 3346220, 4052435, 6930651, 7721088 and 9 more]; ALDH4A1 [PMID 454616, 754189, 1973834, 2088925, 3346220, 6930651 and 3 more]; CAD, PPAT; EARS2 [PMID 754189, 9537447, 15779907, 17442055, 20191298, 21527544 and 1 more]; GAD1 [PMID 10673368, 17442055, 21998747]; GCLC, GCLM [PMID 9675072, 16608839, 17442055, 21998747]; GLUD1 [PMID 429360, 4052435, 11903050, 12054821, 26902786, 31422819]; GPT2 [PMID 4052435, 11863375, 17442055, 19360321, 21998747, 26902786 and 1 more]; GPT [PMID 1931970, 17442055, 21998747].
GPT catalyses a step that precedes the step catalysed by ABAT [PMID 1931970, 7851425, 11238307]; ALDH4A1, GLUD1, PPAT; EARS2 [PMID 1931970]; GAD1 [PMID 1924293, 1931970, 8088791, 10673368, 11863375]; GCLC, GCLM [PMID 1931970, 9675072, 11863375, 16608839]; GOT2 [PMID 1931970, 17442055, 21998747].
GPT2 catalyses a step that precedes the step catalysed by ABAT [PMID 7851425, 11238307, 11863375]; ALDH4A1, GLUD1, PPAT; EARS2 [PMID 11863375, 15779907, 19360321]; GAD1 [PMID 1924293, 8088791, 10673368, 11863375]; GCLC, GCLM [PMID 9675072, 11863375, 16608839]; GOT2 [PMID 4052435, 11863375, 17442055, 19360321, 21998747, 26902786 and 1 more].
NADSYN1 catalyses a step that precedes the step catalysed by ABAT [PMID 12547821]; GAD1 [PMID 1924293, 8088791, 10673368, 12547821, 14691540, 16759710 and 1 more]; GCLC, GCLM [PMID 7826375, 9675072, 10515893, 10733484, 12547821, 12663448 and 1 more]; GOT2, PPAT; GPT2 [PMID 11863375, 12547821]; GPT [PMID 1931970, 9119391, 11863375, 12547821].
PPAT catalyses a step that precedes the step catalysed by ABAT [PMID 8106516]; CAD, GFPT1, GMPS, GOT2, NADSYN1; GAD1 [PMID 762062, 1924293, 4348202, 4726295, 8088791, 8106516 and 7 more]; GCLC, GCLM [PMID 762062, 4348202, 4726295, 7826375, 8106516, 8380692 and 7 more]; GPT2 [PMID 8106516, 8380692, 9108165, 11863375]; GPT [PMID 762062, 1931970, 4348202, 4726295, 8106516, 8380692 and 4 more]; QARS1 [PMID 762062, 4348202, 4726295, 8188258, 8380692, 18388293].
Each of 1-pyrroline-5-carboxylic acid, NADH is consumed under control of ALDH4A1.
acetyl-CoA is consumed under control of GNPNAT1.
water is consumed under control of ALDH4A1, CPS1, GLS2, GLUD1, NADSYN1.
ATP is consumed under control of CPS1, NADSYN1, QARS1.
Each of glycine, L-gamma-glutamyl-L-cysteine is consumed under control of GSS.
5'-xanthylic acid is consumed under control of GMPS.
Each of N-acetyl-D-glucosamine 6-phosphate, ADP-D-ribose is consumed under control of NAGK.
NAD(+) is consumed under control of ALDH4A1, GLUD1.
alpha-D-glucosamine 6-phosphate is consumed under control of GNPNAT1 [PMID 18675810].
keto-D-fructose 6-phosphate is consumed under control of GFPT1.
L-glutamic acid is consumed under control of ABAT, ALDH4A1, GAD1, GCLC, GCLM, GLUD1, GOT2, GPT, GPT2, PPAT.
Each of ammonia, carbon dioxide is consumed under control of CPS1.
succinic semialdehyde is consumed under control of ABAT, ALDH5A1.
Each of glutathione, glutathione disulfide is consumed under control of GSR.
gamma-aminobutyric acid is consumed under control of ABAT.
L-alanine is consumed under control of GPT, GPT2 [PMID 11863375].
Each of L-aspartic acid, oxaloacetic acid is consumed under control of GOT2.
Each of 5-O-phosphono-alpha-D-ribofuranosyl diphosphate, 5-phospho-beta-D-ribosylamine is consumed under control of PPAT.
L-cysteine is consumed under control of GCLC, GCLM.
L-glutamine is consumed under control of CAD, GLS2, GMPS, NADSYN1, QARS1; GFPT1 [PMID 1460020, 10198162, 11842094]; PPAT [PMID 8106516, 8380692, 9108165].
deamido-NAD(+) is consumed under control of NADSYN1 [PMID 12547821].
carbonic acid is consumed under control of CAD.
2-oxoglutaric acid is consumed under control of ABAT, EARS2, GOT2, GPT, GPT2.
pyruvic acid is consumed under control of GPT, GPT2.
1-pyrroline-5-carboxylic acid is used to produce L-glutamic acid, NADH.
Each of acetyl-CoA, alpha-D-glucosamine 6-phosphate is used to produce Coenzyme A, N-acetyl-D-glucosamine 6-phosphate.
water is used to produce 2-oxoglutaric acid, ADP, L-glutamic acid, NAD(+), NADH, ammonia, carbamoyl phosphate, diphosphate(4-), phosphoric acid; adenosine 5'-monophosphate [PMID 8955160, 9676430].
ATP is used to produce ADP, L-glutamic acid, L-glutamine, NAD(+), adenosine 5'-monophosphate, carbamoyl phosphate, diphosphate(4-), phosphate(3-), phosphoric acid.
Each of glycine, L-gamma-glutamyl-L-cysteine, glutathione disulfide is used to produce glutathione.
5'-xanthylic acid is used to produce L-glutamic acid, adenosine 5'-monophosphate, guanosine 5'-monophosphate.
Each of N-acetyl-D-glucosamine 6-phosphate, ADP-D-ribose is used to produce ATP, chitin.
NAD(+) is used to produce 2-oxoglutaric acid, L-glutamic acid, NADH, ammonia.
keto-D-fructose 6-phosphate is used to produce L-glutamic acid, alpha-D-glucosamine 6-phosphate.
L-glutamic acid is used to produce 1-pyrroline-5-carboxylic acid, 2-oxoglutaric acid, 5-O-phosphono-alpha-D-ribofuranosyl diphosphate, ADP, ADP-D-ribose, L-alanine, L-aspartic acid, L-gamma-glutamyl-L-cysteine, L-glutamine, NAD(+), NADH, ammonia, gamma-aminobutyric acid, phosphate(3-), water.
ammonia is used to produce ADP, L-glutamine, carbamoyl phosphate, phosphate(3-), phosphoric acid.
succinic semialdehyde is used to produce 2-oxoglutaric acid, gamma-aminobutyric acid, succinic acid.
carbon dioxide is used to produce ADP, carbamoyl phosphate, phosphoric acid.
glutathione is used to produce glutathione disulfide.
gamma-aminobutyric acid is used to produce L-glutamic acid, succinic semialdehyde.
NADH is used to produce 1-pyrroline-5-carboxylic acid, NAD(+), water.
L-alanine is used to produce L-glutamic acid, pyruvic acid.
L-aspartic acid is used to produce L-glutamic acid, oxaloacetic acid.
5-O-phosphono-alpha-D-ribofuranosyl diphosphate is used to produce 5-phospho-beta-D-ribosylamine, L-glutamic acid.
L-cysteine is used to produce ADP-D-ribose, L-gamma-glutamyl-L-cysteine.
L-glutamine is used to produce 5-phospho-beta-D-ribosylamine, L-glutamic acid, NAD(+), alpha-D-glucosamine 6-phosphate, ammonia, carbamoyl phosphate, diphosphate(4-), guanosine 5'-monophosphate; adenosine 5'-monophosphate [PMID 911815, 1874447, 1998498, 2176490, 2564390, 2785919 and 25 more].
deamido-NAD(+) is used to produce L-glutamic acid, NAD(+), diphosphate(4-); adenosine 5'-monophosphate [PMID 11579996, 11946484].
carbonic acid is used to produce L-glutamic acid, carbamoyl phosphate.
oxaloacetic acid is used to produce 2-oxoglutaric acid, L-aspartic acid.
2-oxoglutaric acid is used to produce L-glutamic acid, adenosine 5'-monophosphate, oxaloacetic acid, pyruvic acid, succinic semialdehyde.
pyruvic acid is used to produce 2-oxoglutaric acid, L-alanine.
5-phospho-beta-D-ribosylamine is used to produce 5-O-phosphono-alpha-D-ribofuranosyl diphosphate, L-glutamine.
ABAT controls production of 2-oxoglutaric acid, L-glutamic acid, gamma-aminobutyric acid, succinic semialdehyde.
ALDH4A1 controls production of 1-pyrroline-5-carboxylic acid, L-glutamic acid, NAD(+), NADH, water.
ALDH5A1 controls production of succinic acid.
CAD controls production of L-glutamic acid, carbamoyl phosphate.
CPS1 controls production of ADP, carbamoyl phosphate, phosphoric acid.
EARS2 controls production of adenosine 5'-monophosphate.
GAD1 controls production of gamma-aminobutyric acid [PMID 9634146, 11875278, 12376704, 15368530, 15571623].
Each of GCLC, GCLM controls production of ADP-D-ribose, L-gamma-glutamyl-L-cysteine.
GFPT1 controls production of alpha-D-glucosamine 6-phosphate [PMID 1460020, 10198162, 21310273]; L-glutamic acid.
GLS2 controls production of L-glutamic acid; ammonia [PMID 17267261].
GLUD1 controls production of 2-oxoglutaric acid, NADH, ammonia.
GMPS controls production of L-glutamic acid, guanosine 5'-monophosphate; adenosine 5'-monophosphate [PMID 4073493].
GNPNAT1 controls production of Coenzyme A, N-acetyl-D-glucosamine 6-phosphate.
GOT2 controls production of 2-oxoglutaric acid, L-aspartic acid, L-glutamic acid, oxaloacetic acid.
Each of GPT, GPT2 controls production of 2-oxoglutaric acid, L-glutamic acid, pyruvic acid; L-alanine [PMID 11863375].
GSR controls production of glutathione [PMID 18638483]; glutathione disulfide.
GSS controls production of glutathione [PMID 18487201].
NADSYN1 controls production of L-glutamic acid, NAD(+), adenosine 5'-monophosphate, diphosphate(4-).
NAGK controls production of ATP, chitin.
PPAT controls production of 5-O-phosphono-alpha-D-ribofuranosyl diphosphate, 5-phospho-beta-D-ribosylamine, L-glutamic acid, L-glutamine.
QARS1 controls production of adenosine 5'-monophosphate, diphosphate(4-).
1-pyrroline-5-carboxylic acid reacts with NAD(+), water.
acetyl-CoA reacts with alpha-D-glucosamine 6-phosphate.
water reacts with ATP, L-glutamic acid, L-glutamine, NAD(+), ammonia, deamido-NAD(+); carbon dioxide [PMID 7011879, 7574487, 7672338, 10677517, 10938543, 11101628 and 10 more].
ATP reacts with L-glutamic acid, L-glutamine, ammonia, carbon dioxide, deamido-NAD(+).
glycine reacts with L-gamma-glutamyl-L-cysteine.
Each of 5'-xanthylic acid, keto-D-fructose 6-phosphate, 5-O-phosphono-alpha-D-ribofuranosyl diphosphate reacts with L-glutamine.
N-acetyl-D-glucosamine 6-phosphate reacts with ADP-D-ribose.
NAD(+) reacts with L-glutamic acid.
L-glutamic acid reacts with 5-phospho-beta-D-ribosylamine, L-cysteine, NADH, ammonia, diphosphate(4-), oxaloacetic acid, pyruvic acid, succinic semialdehyde.
ammonia reacts with carbon dioxide.
Each of gamma-aminobutyric acid, L-alanine, L-aspartic acid reacts with 2-oxoglutaric acid.
L-glutamine reacts with carbonic acid, deamido-NAD(+).
diphosphate(4-) reacts with 5-phospho-beta-D-ribosylamine.
Found in complexes with one another: GCLC, GCLM [PMID 9675072, 9841880, 14681455, 21657237].

Genes (23): ABAT, ALDH4A1, ALDH5A1, CAD, CPS1, EARS2, GAD1, GCLC, GCLM, GFPT1, GLS2, GLUD1, GMPS, GNPNAT1, GOT2, GPT, GPT2, GSR, GSS, NADSYN1, NAGK, PPAT, QARS1
Small molecules (41): 1-pyrroline-5-carboxylic acid; 2-oxoglutaric acid; 5'-xanthylic acid; 5-O-phosphono-alpha-D-ribofuranosyl diphosphate; 5-phospho-beta-D-ribosylamine; ADP; ADP-D-ribose; ATP; Coenzyme A; L-alanine; L-aspartic acid; L-cysteine; L-gamma-glutamyl-L-cysteine; L-glutamic acid; L-glutamine; N-acetyl-D-glucosamine 6-phosphate; NAD(+); NADH; acetyl-CoA; adenosine 5'-monophosphate; alpha-D-glucosamine 6-phosphate; ammonia; carbamoyl phosphate; carbon dioxide; carbonic acid; chitin; deamido-NAD(+); diphosphate(4-); gamma-aminobutyric acid; glutathione; glutathione disulfide; glycine; guanosine 5'-monophosphate; keto-D-fructose 6-phosphate; oxaloacetic acid; phosphate(3-); phosphoric acid; pyruvic acid; succinic acid; succinic semialdehyde; water

Pathway: Succinic Semialdehyde Dehydrogenase Deficiency